Complex: SCF(COI1) ubiquitin ligase complex, variant CUL1-RBX1B-ASK9
Organism: Arabidopsis thaliana
Complex Portal accession: CPX-1457
Also called: Cullin-Really Interesting New Gene E3 Ligase 1; Cullin-RING E3 ubiquitin ligase 1; SCF-COI1 ubiquitin-ligase complex; CRL1 complex; Cullin-RING Ligase 1 complex; Cullin-RING ubiquitin Ligase 1 complex
Assembly: Heterotetramer

SCF(COI1) is a member of the SCF (Skp1-Cullin-F-box) E3 ubiquitin ligase family, which catalyse the last step of ubiquitination cascade, promoting transfer of ubiquitin from an E2 enzyme to form a covalent bond with a substrate lysine. It perceives jasmonate signal and degrades Jasmonate ZIM Domain (JAZ) proteins, which repress the transcription factor MYC2 (Q39204) that binds to cis-acting elements of jasmonate response genes.

Properties: CUL1 is rigid and elongated and functions as a scaffold in the complex. ASK9 binds to the N-terminal Cullin repeat region 1 of CUL1 (CR1) and acts as an adapter recruiting the F-box protein COI1 which binds jasmonate and the substrate JAZ proteins. RBX1B binds to the C-terminal cullin-homology domain of CUL1 (CH) and recruits the E2 enzyme. N-terminal tri-helical F-box motif of COI1 binds to ASK9 via its C-terminal horseshoe-shaped solenoid domain formed by 18 tandem leucine-rich repeats (LRR). The top surface of the COI1 LRR domain has three long intra-repeat loops (loop-2, loop-12 and loop-14) that are involved in hormone and polypeptide substrate binding. The short Glu200-Val220 sequence of JAZ family protein TIFY10A (Q9LMA8) functions as the JAZ1 degron. Inositol pentakisphosphate functions as a cofactor of COI1 and potentiates jasmonate perception by the complex.

Gene Ontology: SCF ubiquitin ligase complex (GO:0019005); jasmonic acid mediated signaling pathway (GO:0009867); response to jasmonic acid (GO:0009753)

Components:
1. jasmonates (CHEBI:24937), 1 copy
2. zinc(2+) (CHEBI:29105), 3 copies
3. COI1 (Coronatine-insensitive protein 1, UniProt O04197), 1 copy
4. CUL1 (Cullin-1, UniProt Q94AH6), 1 copy
5. ASK9 (SKP1-like protein 9, UniProt Q9LSX9), 1 copy
6. RBX1B (RING-box protein 1b, UniProt Q9M2B0), 1 copy

EC: 2.3.2.27
Evidence: biological system reconstruction evidence based on inference from background scientific knowledge used in manual assertion (ECO:0005547)
References: PMID 21554755, PMID 20927106